Interaction of ABA and ROS in plant growth and stress resistances
The interaction of ABA and ROS in plant growth and stress resistances. Shenghui Li, et al. Front Plant Sci. 2022;13:1050132. PMC9729957, F2

The role of ROS in the regulation of plant by hormones. In the process of plant growth and development, plant hormones play an important regulatory role, such as ABA, ET, BR, etc. In the entire regulatory network, ROS may play a central pivotal role. It remains to be elucidated whether BAK1, as an important element in the pathway of ROS generation induced by flg22, is the key site associated with the BR signaling pathway. Lines of the same color indicate the same regulatory pathway. For detailed explanation, please see text.

Possible Homo sapiens genes, matched automatically to the figure's text: BAK1
